Organism: Polaromonas sp. (strain JS666 / ATCC BAA-500)

Sub-pathway: iminoaspartate from L-aspartate (dehydrogenase route)
Step 1 of 1: L-aspartate dehydrogenase, gene nadX (Bpro_3686), UniProt Q126F5, EC 1.4.1.21
  L-aspartate + NADP(+) + H2O = oxaloacetate + NH4(+) + NADPH + H(+) [RHEA:11784]
  L-aspartate + NAD(+) + H2O = oxaloacetate + NH4(+) + NADH + H(+) [RHEA:11788]
  Function: Specifically catalyzes the NAD or NADP-dependent dehydrogenation of L-aspartate to iminoaspartate.
  Evidence for the pathway: by sequence model

Sub-pathway: nicotinate D-ribonucleotide from nicotinate
Step 1 of 1: Nicotinate phosphoribosyltransferase, gene pncB (Bpro_3080), UniProt Q128P8, EC 6.3.4.21
  5-phospho-alpha-D-ribose 1-diphosphate + nicotinate + ATP + H2O = nicotinate beta-D-ribonucleotide + ADP + phosphate + diphosphate [RHEA:36163]
  Evidence for the pathway: by sequence model

Pathway: NAD(+) biosynthesis (cofactor biosynthesis) in Polaromonas sp. (strain JS666 / ATCC BAA-500).
